LINC02210-CRHR1
Organism: Homo sapiens

Ligands in cell-cell communication lists:
- CRH (Corticotropin-releasing hormone): listed by NicheNet v2
- UCN (Urocortin): listed by NicheNet v2
- UCN2 (Urocortin-2): listed by NicheNet v2